Organism: Pseudomonas aeruginosa PAO1
Source: PAMDB

## Proteins
nitrite reductase precursor cytochrome oxidase; cytochrome cd1 (nirS, PA0519)

## Metabolites
H2O; nitrite; H+; nitric+oxide; oxygen; N2

Pathway: intra-aerobic nitrite reduction (PWY-6523)